Organism: Klebsiella pneumoniae subsp. pneumoniae (strain ATCC 700721 / MGH 78578)

Sub-pathway: 4-aminobutanal from putrescine (transaminase route)
Step 1 of 1: Putrescine aminotransferase, gene patA (KPN78578_34720), UniProt A6TEB2, EC 2.6.1.82, 2.6.1.29
  an alkane-alpha,omega-diamine + 2-oxoglutarate => an omega-aminoaldehyde + L-glutamate [RHEA:18217]
  putrescine + 2-oxoglutarate => 1-pyrroline + L-glutamate + H2O [RHEA:12268]
  cadaverine + 2-oxoglutarate => 5-aminopentanal + L-glutamate [RHEA:61624]
  Cofactors: pyridoxal 5'-phosphate
  Function: Catalyzes the aminotransferase reaction from putrescine to 2-oxoglutarate, leading to glutamate and 4-aminobutanal, which spontaneously cyclizes to form 1-pyrroline. This is the first step in one of two pathways for putrescine degradation, where putrescine is converted into 4-aminobutanoate (gamma-aminobutyrate or GABA) via 4-aminobutanal. Also functions as a cadaverine transaminase in a a L-lysine degradation pathway to succinate that proceeds via cadaverine, glutarate and L-2-hydroxyglutarate.
  Evidence for the pathway: by sequence model

Pathway: putrescine degradation (amine and polyamine degradation) in Klebsiella pneumoniae subsp. pneumoniae (strain ATCC 700721 / MGH 78578).
